# RHA1_ro05820 (Steroid-24-oyl-CoA synthetase, Q0S4D9), Rhodococcus jostii RHA1

Lipid metabolism enzyme curated in SwissLipids (SLP:000000990). Curated reactions: 2.

1. CoA + ATP + cholate => AMP + diphosphate + choloyl-CoA (RHEA:23533)
2. chenodeoxycholate + CoA + ATP => AMP + diphosphate + chenodeoxycholoyl-CoA (RHEA:43765)